Automatic matches of the figure's words to Homo sapiens gene names (unchecked): SMAD2, SMAD3, SMAD4, SMAD7

Caption: Schematic representation of M2Φ-exos-mediated TGF-β1-induced phenotypic transformation in BEAS-2B cells. M2Φ-exos inhibited the TGF-β1-induced mesenchymal transformation of airway epithelial cells through the TGF-βRI/Smad2/3 signaling pathway
Paper: M2 macrophage-derived exosomes reverse TGF-β1-induced epithelial mesenchymal transformation in BEAS-2B cells via the TGF-βRI/Smad2/3 signaling pathway. Chao Liu, et al. Eur J Med Res. 2025;30(NA). PMC11987241, F8
Pathway figure: M2Φ-exos-mediated TGFB1-induced phenotypic transformation in BEAS-2B cells
